# Aortic smooth muscle cells
Organism: Homo sapiens
Source: UniProt tissue, tissue

Members (4):
1. ATP7A, BRINP3, PDE5A, ZNF354C